RHEA:71183: L-kynurenine(out) + L-tryptophan(in) = L-kynurenine(in) + L-tryptophan(out)

Left side:
- L-kynurenine [L-kynurenine zwitterion] (outside): CHEBI:57959; formula C10H12N2O3, charge 0; SMILES Nc1ccccc1C(=O)C[C@H]([NH3+])C(=O)[O-]
- L-tryptophan [L-tryptophan zwitterion] (inside): CHEBI:57912; formula C11H12N2O2, charge 0; SMILES [NH3+][C@@H](Cc1c[nH]c2ccccc12)C(=O)[O-]
Right side:
- L-kynurenine [L-kynurenine zwitterion] (inside): CHEBI:57959; formula C10H12N2O3, charge 0; SMILES Nc1ccccc1C(=O)C[C@H]([NH3+])C(=O)[O-]
- L-tryptophan [L-tryptophan zwitterion] (outside): CHEBI:57912; formula C11H12N2O2, charge 0; SMILES [NH3+][C@@H](Cc1c[nH]c2ccccc12)C(=O)[O-]
Reaction SMILES (left to right): NC1=CC=CC=C1C(=O)C[C@H]([NH3+])C(=O)[O-].[NH3+][C@@H](CC1=CNC2=C1C=CC=C2)C(=O)[O-]>>NC1=CC=CC=C1C(=O)C[C@H]([NH3+])C(=O)[O-].[NH3+][C@@H](CC1=CNC2=C1C=CC=C2)C(=O)[O-]
Status: approved, transport across a membrane, chemically balanced.
Specific form of: an L-alpha-amino acid(in) + L-kynurenine(out) = an L-alpha-amino acid(out) + L-kynurenine(in) (RHEA:71191)

Enzymes curated in Swiss-Prot (4 proteins, 4 organisms):
- Homo sapiens (Human): SLC7A5, Large neutral amino acids transporter small subunit 1 (Q01650; experimental; PMID:17896864)
- Mus musculus (Mouse): Slc7a5, Large neutral amino acids transporter small subunit 1 (Q9Z127; by similarity)
- Oryctolagus cuniculus (Rabbit): SLC7A5, Large neutral amino acids transporter small subunit 1 (Q7YQK4; by similarity)
- Rattus norvegicus (Rat): Slc7a5, Large neutral amino acids transporter small subunit 1 (Q63016; by similarity)

Literature: PMID:17896864
